fructan biosynthesis

Organisms with evidence: Allium cepa, Helianthus tuberosus, Hordeum vulgare
Source: PlantCyc 17.0

Identifier: PWY-822
Pathway class: Polysaccharide Biosynthesis
Expected taxonomic range: Embryophyta
References: PMID 9107030

Summary:
Fructans are soluble linear or branched polymers of fructose that have β-2,1- or β-2,6-linkage. They are among a few abundant storage carbohydrates in plants and are accumulated in roots, tubers, bulbs, stems, leaves, and seeds. In addition to their function as storage carbohydrates, fructans may have functions involved in drought and cold tolerance, and osmoregulation. Fructans are synthesized from sucrose in the vacuole. The initial synthesis of oligofructans requires a sucrose:sucrose fructosyltransferase. The oligofructans are then served as the acceptor in fructosyl transferring during the synthesis of fructan polymers. Synthesis of the linear polymerfructans (G-F-Fn or Fm-F-G-F-Fn) requires a fructan: fructan fructosyltransferase. Synthesis of branched fructans requires a sucrose:fructan fructosyltransferase.

Reaction steps:
1. 2 sucrose => 1-kestotriose + D-glucopyranose (EC 2.4.1.99; RXN-1781)
   enzyme: 1-sucrose:sucrose fructosyltransferase [Helianthus tuberosus], encoded by G-1541; inhibited by Mn2+, AgNO3, copper sulfate; located in vacuole; evidence: PMID 12226250, 9753774. Note: The protein is 67 kDa under native gel condition, but denaturing gel electrophoresis detected 27- and 55- kDa bands. The 27- and 55- kDa peptides are encoded by a single ORF. 1-SST is required for the initial steps of fructan synthesis, synthesis of oligofructans (such as GF2 and GF3) from sucrose. In-vitro assays demonstrated that the enzyme can synthesize GF2, GF3, and to a lesser extent GF4 glucan polymers from sucrose.
2. 1-kestotriose + sucrose => 1,6-kestotetraose + D-glucopyranose (EC 2.4.1.10; RXN-1804)
   enzyme: sucrose:fructan 6-fructosyltransferase [Hordeum vulgare], encoded by G-1544; located in vacuole; evidence: PMID 8524822. Note: The protein is 67 kDa under native gel condition but denaturing gel electrophoresis detected a 23- and a 49- kDa band. The 23- and 49- kDa peptides are encoded by a single ORF. Multiple glycosylation sites are found within the ORF indicating that like many other enzymes involved in fructans synthesis, the 6-SFT is also a glycoprotein. Barley has two similar 6-SFT isoforms each yield a 23- and a 49- kDa subunit under denaturing conditions. The two isoforms differ slightly in their pIs (4.9 and 5.1) but have indistinguishable catalytic properties. 6-SFT introduces a beta 2,6-linkage found in linear and branched fructans. It uses sucrose as the sole fructosyl donor, whereas fructans are the preferred fructosyl acceptors. In-vitro assays demonstrated that 6-SFT can synthesize 1,6-kestotetraose using sucrose and 1-kestotriose. When sucrose was provided as the sole substrate, 6-kestotriose was produced.
3. 1-kestotriose + sucrose => 6G-kestotriose + sucrose (EC 2.4.1; RXN-1802)
   enzyme: fructan:fructan 6G-fructosyltransferase [Allium cepa], gene not recorded; located in vacuole; evidence: PMID 9107030. Note: This enzyme is specifically involved in the synthesis of Fm-F-G-F-Fn fructan polymers which have a fructosyl residue on both the carbon 6 and carbon 1 position of glucose. Transgenic plants with the 6G-FFT gene demonstrated enzymatic activity of 6G-FFT in transferring a fructosyl residue from 1-kestotriose to the carbon 6 position of the glucose moiety of sucrose or the carbon 6 position of the glucose moiety of another fructan such as 1-kestotriose. 1-kestotriose is the preferred fructosyl acceptor when sucrose concentration is relatively low. In the same study, 6G-FFT was also shown to have trace 1-fructan:fructan fructosyltransferase activity in the elongation of 1-kestotriose to 1-kestotetraose.
   follows step 1
4. 2 1-kestotriose => 1,1-kestotetraose + sucrose (EC 2.4.1.100; RXN-1801)
   enzyme: 1,2-β-fructan 1F-fructosyltransferase [Helianthus tuberosus], encoded by G-1542; located in vacuole; evidence: PMID 9753774, 12226250. Note: The protein sequence has a targeting signal for vacuole localization. The ORF of 1-fft contains six potential glycosylation sites which is also consistent with its vacuole location. In vitro assays demonstrated that sucrose is not a direct substrate of 1-FFT. 1-FFT requires oligofructans (such as GF2 or GF3) as initial substrates, and is involved in the elongation of fructan polymers. When GF3 was provided as a substrate for 1-FFT, GF4 and GF5 were formed at the expense of GF3.
   follows step 1
5. sucrose + sucrose => 6-kestotriose + D-glucopyranose (EC 2.4.1.10; RXN-1803)
   enzyme: sucrose:sucrose 6-fructosyltransferase [Hordeum vulgare], encoded by G-1544; located in vacuole; evidence: PMID 8524822. Note: The protein is 67 kDa under native gel condition but denaturing gel electrophoresis detected a 23- and a 49- kDa band. The 23- and 49- kDa peptides are encoded by a single ORF. Multiple glycosylation sites are found within the ORF indicating that like many other enzymes involved in fructans synthesis, the 6-SFT is also a glycoprotein. Barley has two similar 6-SFT isoforms each yield a 23- and a 49- kDa subunit under denaturing conditions. The two isoforms differ slightly in their pIs (4.9 and 5.1) but have indistinguishable catalytic properties. 6-SFT introduces a beta 2,6-linkage found in linear and branched fructans. It uses sucrose as the sole fructosyl donor, whereas fructans are the preferred fructosyl acceptors. In-vitro assays demonstrated that 6-SFT can synthesize 1,6-kestotetraose using sucrose and 1-kestotriose. When sucrose was provided as the sole substrate, 6-kestotriose was produced.

Genes (3): G-1541, G-1544, G-1542
